Organism: Homo sapiens
Source: CollecTRI2
Regulator class: DNA-binding transcription factor
Content: signed links from curated resources and from text mining of abstracts (ExTRI2); counts in brackets are statements of an increase or a decrease

Repressed targets (2):
- TACR3 (tachykinin receptor 3): ExTRI2; PMID 23172916
- VSX1 (visual system homeobox 1): ExTRI2; PMID 23172916

Regulator: IRX6 (iroquois homeobox 6)
